Ortholog: sigma-B regulation protein RsbQ
KEGG ortholog K19707
Symbol: rsbQ

[Functional classification]
  KEGG Orthology (KO) > Brite Hierarchies > Protein families: genetic information processing > Transcription machinery
  Transcription machinery > Prokaryotic type > Bacterial type > Other transcription-related factors > RNA polymerase-associated proteins

[Genes in model organisms]
  Bacillus subtilis subsp. subtilis 168: rsbQ
  Synechocystis sp. PCC 6803: slr0440

[Cross-references]
  COG: COG0596

[References]
  Vijay K et al. A PP2C phosphatase containing a PAS domain is required to convey signals of energy stress to the sigmaB transcription factor of Bacillus subtilis. Mol Microbiol 35:180-8 (2000) doi:10.1046/j.1365-2958.2000.01697.x
